alpha-D-ribose 1-methylphosphonate 5-phosphate C-P lyase
KEGG ortholog K06163
Symbol: phnJ
EC: 4.7.1.1

Reactions catalysed
* alpha-D-Ribose 1-methylphosphonate 5-phosphate + S-Adenosyl-L-methionine + Reduced acceptor <=> alpha-D-Ribose 1,2-cyclic phosphate 5-phosphate + Methane + L-Methionine + 5'-Deoxyadenosine + Acceptor (R10204)

Pathways
* Phosphonate and phosphinate metabolism (map00440)
* Metabolic pathways (map01100)

Functional classification
* Enzymes > 4. Lyases > 4.7  carbon-phosphorus lyases > 4.7.1  carbon-phosphorus lyases (only sub-subclass identified to date) > 4.7.1.1  alpha-D-ribose 1-methylphosphonate 5-phosphate C-P-lyase

Genes in model organisms
* Escherichia coli K-12 MG1655: phnJ
* Pseudomonas aeruginosa PAO1: PA3377

Cross-references
* COG: COG3627
* GO: 0098848

References
* Kamat SS et al. Intermediates in the transformation of phosphonates to phosphate by bacteria. Nature 480:570-3 (2011) doi:10.1038/nature10622
